Acetylene: biotransformation pathway (enviPath, EAWAG-BBD)

Acetylene is a highly flammable gas and forms explosive mixtures with air over an unusually wide range of concentrations (2 to 80%). Acetylene can polymerize exothermically, leading to deflagration. Acetylene is relatively nontoxic and has been used as an anesthetic. Inhalation of acetylene can be hazardous because of its action as a simple asphyxiant. Acetylene is also well known for its inhibitory properties and its interactions with microbial processes such as nitrogen fixation, nitrous oxide reduction, ammonium oxidation, methanogenesis and alkane oxidation. Rhodococcus spp. can aerobically metabolize acetylene through reactions catalyzed by the enzyme acetylene hydratase ([http://www.ncbi.nlm.nih.gov/pubmed/6121789|Kanner & Bartha, 1982]), and Klebsiella penumonia can do the same using nitrogenase ([http://www.ncbi.nlm.nih.gov/pubmed/2268290|Lowe et al., 1990]). The strict anaerobe Pelobacter acetylenicus can also carry out the acetylene hydratase reaction ([http://www.ncbi.nlm.nih.gov/pubmed/7592321|Rosner & Schink, 1982]).

Transformation steps:
1. Acetylene (C#C) => Acetaldehyde (CC=O); rule bt0020-1610 SMIRKS [H:3][C:1]#[C:2]>>[H:3][#6:1](-[#6:2])=O
2. Acetylene (C#C) => Ethylene (C=C); rule bt0070-3850 SMIRKS [C:2]#[C:1]>>[#6:2]=[#6:1]
3. Ethylene (C=C) => Ethylene Oxide (C1CO1); rule bt0049-3745 SMIRKS [#6;R0:1]([H])([H])=[#6;R0:2]>>[#6:2]-1-[#6:1]([H])([H])-[#8]-1
4. Ethylene Oxide (C1CO1) => Ethylene Glycol (C(CO)O); rule bt0050-2173 SMIRKS [H][#6:1]-1-[#6:2]-[#8:4]-1>>[#8]-[#6:1]-[#6:2]-[#8:4]
5. Ethylene Oxide (C1CO1) => Acetyl-CoA (CC(=O)SCCNC(=O)CCNC(=O)C(C(C)(C)COP(=O)(O)OP(=O)(O)OCC1C(C(C(N2C=NC3=C2N=CN=C3N)O1)O)OP(=O)(O)O)O)